EIF5B (Homo sapiens): relations recorded in Comparative Toxicogenomics Database
Pathway Commons computed the links between genes from records about chemicals. Many just mean that two genes share a chemical or a treatment in the cited papers.

EIF5B has its expression controlled by FGF2 [PMID 37664457].
EIF5B has its state changed by OGA.
EIF5B is affected by 17beta-estradiol [PMID 31614463]; 2,2',4,4'-Tetrabromodiphenyl ether [PMID 31675489]; 2,4,6-tribromophenol [PMID 31675489]; Bisphenol B [PMID 34186270]; CGP 52608 [PMID 28238834]; Cuprizon [PMID 34122009]; Delta(9)-tetrahydrocannabinol [PMID 29691375]; FR900359 [PMID 37730182]; Glyphosate [PMID 31874349]; Gold [PMID 28433809, 36057382]; acrolein [PMID 32699268]; alpha-pinene [PMID 32699268]; aristolochic acid A [PMID 33212167]; benzatropine [PMID 34122009]; benzo[a]pyrene [PMID 32234424]; benzo[a]pyrene diol epoxide I [PMID 19150397]; bis(2-chloroethyl) sulfide [PMID 19845377]; bisphenol A [PMID 25181051, 33670352]; caffeine [PMID 35688186]; cisplatin [PMID 21858171, 27594783]; clozapine [PMID 34122009]; cobalt dichloride [PMID 19376846]; copper(II) oxide [PMID 25470785]; coumarin [PMID 35688186]; decabromodiphenyl ether [PMID 31675489].
EIF5B is affected by dicrotophos [PMID 28302478]; disodium selenite [PMID 18175754]; enzyme inhibitor [PMID 23301498]; ethyl methanesulfonate [PMID 23649840]; hexadecanoic acid [PMID 28073184]; ivermectin [PMID 32959892]; methyl methanesulfonate [PMID 23649840]; methylmercury chloride [PMID 28001369]; ozone [PMID 32699268]; perfluorooctanoic acid [PMID 26879310]; piroxicam [PMID 21858171]; poly(ethylene imine) [PMID 28433809]; ribonucleotide; sodium arsenite [PMID 30528433]; sunitinib [PMID 31533062]; tert-butyl hydroperoxide [PMID 15336504]; tunicamycin [PMID 29453283]; valproic acid [PMID 23179753, 25979313]; volatile organic compound [PMID 32699268].
EIF5B is in a complex with RORA.